pyridoxine 5'-phosphate (Homo sapiens): relations recorded in PathBank
These relations were computed from reaction records, so a cited paper may support only one of the underlying steps.

pyridoxine 5'-phosphate is produced from phosphoric acid; pyridoxine [PMID 10987144, 15249053].